Reaction: m-Nitrophenyl-alpha-D-Glucopyranoside <-> 1,5-Anhydro-D-fructose + 3-Nitrophenol (SABIO-RK)
MetaNetX Reaction: MNXR133607

Gracilariopsis sp.: exo-(1->4)-alpha-D-glucan lyase (EC 4.2.2.13). Source: Detailed dissection of a new mechanism for glycoside cleavage: alpha-1,4-glucan lyase (PMID 14596624).
  m-Nitrophenyl-alpha-D-Glucopyranoside => 1,5-Anhydro-D-fructose + 3-Nitrophenol; rate law Michaelis-Menten; pH 6, 30 °C; pKa 8.39, kcat/Km(m-Nitrophenyl-alpha-D-Glucopyranoside) 300 M^-1 s^-1, kcat 0.66 s^-1, concentration(m-Nitrophenyl-alpha-D-Glucopyranoside) 0.0007 to 0.007 M, Km(m-Nitrophenyl-alpha-D-Glucopyranoside) 0.0022 M